GFRA4: pathway-derived functional interactions
Reactome functional interaction network. Organism: Homo sapiens.

GFRA4 acts on [catalysis] HRAS, KRAS, NRAS.
GFRA4 is functionally linked, without direction, to [same complex, shared input] DOK1, DOK2, DOK4, DOK5, DOK6, FRS2, GAB1, GAB2, GRB10, GRB2, GRB7, IRS2, MAPK7, PDLIM7, PIK3CA, PIK3CB, PIK3CD, PIK3R1, PLCG1, PRKCA, PSPN, PTPN11, RAP1GAP, RET, SHANK3, SHC1, SHC3, SOS1, SRC.